The two-way communication between AMs and AECs in LPS-induced airway inflammation
Alveolar Epithelial Cells Promote IGF-1 Production by Alveolar Macrophages Through TGF-β to Suppress Endogenous Inflammatory Signals. Mimi Mu, et al. Front Immunol. 2020;11:1585. PMC7385185, Figure 11

Schematic of the two-way communication between AMs and AECs in LPS-induced airway inflammation. LPS induced the production of inflammatory factors such as TNF-α, MCP-1, IL-1β by AECs through p38 MAPK signaling. AECs also produced TGF-β in response to LPS stimulation. TGF-β induced IGF-1 production by AMs through the PI3K/Akt signaling pathway. IGF-1 prevented LPS-induced p38 MAPK activation and MCP-1, TNF-α, and IL-1 β production in AECs, and it also promoted AEC phagocytosis of apoptotic cells through PPARγ.

Text mining of the figure suggests these Homo sapiens genes: TLR4, IL1B, IGF1
